Acalabrutinib Predicted Metabolism Pathway (SMP0174755, PW176433)

Organism: Homo sapiens
Category: Metabolite Pathway / Metabolic

Summary
Metabolites of Acalabrutinib are predicted with biotransformer.

Proteins
Cytochrome P450 3A4 (CYP3A4, P08684); Cytochrome P450 1A2 (CYP1A2, P05177)

Compounds and other labels in the diagram
Liver

References
PMID 35536252, PMID 11181494, PMID 3460094, PMID 3267210, PMID 2575218, PMID 3755823, PMID 3462722